# Spironolactone Action Pathway (New) (SMP0126006, PW127580)

Organism: Homo sapiens
Category: Metabolite Pathway / Drug Action

## Summary
Spironolactone is a steroidal, non specific, orally administered aldosterone antagonist used mainly for its antihypertensive effects. This drug is used to treat heart failure, hyperaldosteronism, hypertension, adrenal hyperplasia, edema, and nephrotic syndrome. It has also been shown to decrease proteinuria. Spironolactone can be found under the brand names Aldactazide, Aldactone, and Carospir. The main target of spironolactone is the distal convoluted tubule in the nephron of the kidneys where it competitively inhibits mineralocorticoid receptors (MRs) in the principal cells to promote sodium (Na+) and water (H2O) excretion and potassium (K+) retention. Once spironolactone is bound to the MR, it blocks aldosterone from binding which inhibits aldosterone dependent sodium potassium exchange channels and results in the antihypertensive effects seen by causing alterations to the Na+:K+ ratio. Aldosterone is a mineralocorticoid hormone responsible for contributing to the regulation of blood pressure, sodium reabsorption, and potassium excretion and therefore, plays a role in blood pressure via the RAAS pathway. In the principal cells of the distal convoluted tubule, sodium and water reabsorption occur, along with potassium excretion. The sodium channel (ENaC) transports Na+ from the tubule lumen into the principal cells, then the NA+/K+ ATPase pumps the Na+ into the interstitium where it reabsorbed into the blood. K+ ions are pumped into the principal cell from the interstitium via the Na+/K+ ATPase, then the K+ channel transports K+ from the cell into the lumen where it is excreted in urine. Water reabsorption is linked to Na+ reabsorption and occurs via the aquaporins. Activation of the RAAS system leads to increased production of aldosterone, which is produced by the adrenal cortex in the zone glomerulosa. Following binding of aldosterone, the mineralocorticoid receptors undergo dimerization and activation and move into the nucleus where they undergo transcription. Protein is then synthesized in the cytosol. This effect on gene transcription leads to an upregulation of sodium channels in the apical membrane and Na+/K+ ATPase in the basolateral membrane, aiding an increase in Na+ and water reabsorption and K+ excretion. This change in ion concentrations leads to an increased effective circulating volume. By blocking the binding of aldosterone, the RAAS system. This prevents the aldosterone effects on gene transcription, therefore, there is a decrease in Na+ channels and Na+/K+ ATPase in the membrane. Sodium reabsorption decreases, the concentration of Na+ in the lumen becomes high and as a result, water reabsorption also decreases. The effects on Na+/K+ ATPase results in reduced K+ excretion. This effect of spironolactone is important for treating conditions like hypertension because the increased water excretion in urine leads to decreased blood plasma volume, lowering blood pressure. One of the limitations of aldosterone blockage with spironolactone is the increased risk of hyperkalaemia and increased serum creatinine levels. The maximal hypotensive effects seen from spironolactone often require 3-4 weeks to be fully expressed and may persist 1-2 weeks after discontinuation, this is because spironolactone is a prodrug with multiple active metabolites with long half lives such as canrenone which is metabolized in the liver by hepatocytes. Spironolactone has also been shown to have antiandrogenic activity as well contributing to off label uses. Spironolactone has moderate affinity for progesterone and androgen receptors which increases the likelihood of side effects such as loss of libido, menstrual irregularities, gynecomastia, and impotence, Structurally, spironolactone contains elements of progesterone leading to those progestognenic and antiandrogenic adverse effects. Some side effects of using spironolactone may include feeling dizzy, experiencing muscle cramps, feeling tired and low in energy, and experiencing breast pain and enlargement.

## Proteins
Aquaporin-2 (AQP2, P41181); Aquaporin-3 (AQP3, Q92482); Potassium channel subfamily K member 1 (KCNK1, O00180); Sodium/potassium-transporting ATPase subunit gamma (FXYD2, P54710); Mineralocorticoid receptor (NR3C2, P08235); Sodium/potassium-transporting ATPase subunit alpha-4 (ATP1A4, Q13733); Sodium/potassium-transporting ATPase subunit alpha-3 (ATP1A3, P13637); Sodium/potassium-transporting ATPase subunit beta-1 (ATP1B1, P05026); Sodium/potassium-transporting ATPase subunit alpha-2 (ATP1A2, P50993); Sodium/potassium-transporting ATPase subunit alpha-1 (ATP1A1, P05023); Sodium/potassium-transporting ATPase subunit beta-2 (ATP1B2, P14415); Sodium/potassium-transporting ATPase subunit beta-3 (ATP1B3, P54709); ATPase, (Na+)/K+ transporting, beta 4 polypeptide

## Genes in the diagram
SCNN1G, SCNN1A, SCNN1B, SCNN1D

## Compounds and other labels in the diagram
Aldosterone; Potassium; Protein; Sodium; Spironolactone; Water

## References
PMID 3675606, PMID 29126136, PMID 7895608, PMID 363379, PMID 33099609, PMID 15947888, PMID 8278374, PMID 8023962, PMID 9654208, PMID 7490094